Indomethacin
Opsanus tau, Comparative Toxicogenomics Database, MeSH D007213

Effects on cell and tissue processes:
- Indomethacin inhibits the reaction [Tetradecanoylphorbol Acetate results in increased reactive oxygen species biosynthetic process], in Macrophages (PMID 1723051)
- Indomethacin inhibits the reaction [tributyltin results in increased reactive oxygen species biosynthetic process], in Macrophages (PMID 1723051)
